Organism: Mus musculus

Ligands in cell-cell communication lists:
1. Ptpn11 (Tyrosine-protein phosphatase non-receptor type 11): listed by CellTalkDB; PMID 16885344
2. Ptpn6 (Tyrosine-protein phosphatase non-receptor type 6): listed by CellTalkDB; PMID 11266449, 15456853

Receptor: Ros1
Protein name: Proto-oncogene tyrosine-protein kinase ROS